Caption: Overview of the lycopene biosynthetic pathway. Enzymes and intermediates in boldface are found naturally in Y. lipolytica. Light gray enzymes and intermediates were introduced into Y. lipolytica as described here.
Paper: Production of Lycopene in the Non-Carotenoid-Producing Yeast Yarrowia lipolytica. Falk Matthäus, et al. Appl Environ Microbiol. 2014 Mar;80(5):1660-1669. PMC3957620, F1
Pathway figure: Overview of the lycopene biosynthetic pathway
